Wasp Venoms
Rattus norvegicus, Comparative Toxicogenomics Database, MeSH D014862

Effects on cell and tissue processes:
- Wasp Venoms results in increased negative regulation of gamma-aminobutyric acid uptake involved in transmission of nerve impulse, in Cerebral Cortex, Neurons, Synaptosomes (PMID 28621878)
- Wasp Venoms results in increased positive regulation of gamma-aminobutyric acid secretion, in Cerebral Cortex, Neurons, Synaptosomes (PMID 28621878)
